DNA damage leads to the direct apoptosis of PMFs, resulting in the depletion of the follicular reserve
Fertility Protection in Female Cancer Patients: From Molecular Mechanisms of Gonadotoxic Therapies to Pharmacotherapeutic Possibilities. Weronika Zajączkowska, et al. Int J Mol Sci. 2025 Aug;26(15). PMC12347271, F3

(a) DNA damage leads to the direct apoptosis of PMFs, resulting in the depletion of the follicular reserve. (b) DNA damage activates ATM and ATR pathways, resulting in the phosphorylation of CHK2 and CHK1, which leads to apoptosis via Tap63, PUMA, and NOXA, activating proteins such as BAX/BAK

Text mining of the figure suggests these Homo sapiens genes: ATR, ATM, BAX
Text mining of the figure suggests these Mus musculus genes: Atr, Atm, Bax
